Regulon: FucR regulon
Species: Escherichia coli K-12 MG1655
Database: RegulonDB 14.5
Description: "Fucose regulator," FucR, acts as an activator of operons involved in fucose transport and degradation . During induction by fuculose 1-phosphate, FucR binds to DNA, positively autoregulating itself and simultaneously activating transcription of the divergent fucAO operon. Expression of this operon requires growth on L-fucose or L-rhamnose under anaerobic conditions . The repressor gene of this operon is positioned at the 3' end of the operon itself . As a member of the DeoR family, FucR features an N-terminal domain containing a putative helix-turn-helix motif .
Encoded by: fucR
Also called: FucR
Active forms: FucR-L-fuculose-1-phosphate DNA-binding transcriptional activator
Effectors that activate it: L-fuculose 1-phosphate
Effectors bound in the interactions listed: L-fuculose-1-phosphate
Regulator type: transcription factor
Targets: 7 genes (7 activated, 0 repressed, 0 both)
Sequences: binding site in capitals, flanks in lower case

Regulated transcription units and genes:
- fucAO (promoter fucAp, sigma70): fucA, L-fuculose-phosphate aldolase; fucO, L-1,2-propanediol oxidoreductase
    activator when bound to L-fuculose-1-phosphate, site attgtttgtgCCGAAAACGGTCATTccgggcttgg at -192.0 from the transcription start; strong evidence (a person inferred or reviewed a computer inference of sequence function based on similarity to a consensus sequence.; site mutation; gene expression analysis; beta-galactosidase reporter gene assay evidence; high-throughput dna affinity purification (dap) sequencing). PMID 10601201, 34824476, 38612757
    activator when bound to L-fuculose-1-phosphate, site ataaatatttTTAAGAGCGGTCATTtttaatgggg at -133.0 from the transcription start; strong evidence (a person inferred or reviewed a computer inference of sequence function based on similarity to a consensus sequence.; site mutation; gene expression analysis; beta-galactosidase reporter gene assay evidence). PMID 10601201, 38612757
- fucPIKUR (promoter fucPp, sigma70): fucP, L-fucose:H+ symporter; fucI, L-fucose isomerase; fucK, L-fuculokinase; fucU, L-fucose mutarotase; fucR, DNA-binding transcriptional activator FucR
    activator when bound to L-fuculose-1-phosphate; weak evidence (gene expression analysis). PMID 10601201, 2834341
